ponatinib
Danio rerio, Comparative Toxicogenomics Database, MeSH C545373

Ponatinib results in increased expression of mRNA:
- casp2, casp3a, casp7, casp8, caspa, f2, fga, fgb, fgg, il10, il1b, mapk14a, nfkb1, prkcaa, prkcbb, vwf (PMID 37086871)

Ponatinib results in decreased expression of mRNA:
- kdr, vegfaa (PMID 37086871)

Interactions in context:
- Qilong inhibits the reaction [ponatinib results in increased expression of CASP2 mRNA] (PMID 37086871)
- Qilong inhibits the reaction [ponatinib results in increased expression of CASP3A mRNA] (PMID 37086871)
- Qilong inhibits the reaction [ponatinib results in increased expression of CASP7 mRNA] (PMID 37086871)
- Qilong inhibits the reaction [ponatinib results in increased expression of CASP8 mRNA] (PMID 37086871)
- Qilong inhibits the reaction [ponatinib results in increased expression of CASPA mRNA] (PMID 37086871)
- Qilong inhibits the reaction [ponatinib results in increased expression of F2 mRNA] (PMID 37086871)
- Qilong inhibits the reaction [ponatinib results in increased expression of FGA mRNA] (PMID 37086871)
- Qilong inhibits the reaction [ponatinib results in increased expression of FGB mRNA] (PMID 37086871)
- Qilong inhibits the reaction [ponatinib results in increased expression of FGG mRNA] (PMID 37086871)
- Qilong affects the reaction [ponatinib results in increased expression of IL10 mRNA] (PMID 37086871)
- Qilong inhibits the reaction [ponatinib results in increased expression of IL1B mRNA] (PMID 37086871)
- Qilong inhibits the reaction [ponatinib results in increased expression of MAPK14A mRNA] (PMID 37086871)
- Qilong inhibits the reaction [ponatinib results in increased expression of NFKB1 mRNA] (PMID 37086871)
- Qilong inhibits the reaction [ponatinib results in increased expression of PRKCAA mRNA] (PMID 37086871)
- Qilong inhibits the reaction [ponatinib results in increased expression of PRKCBB mRNA] (PMID 37086871)
- Qilong inhibits the reaction [ponatinib results in increased expression of VWF mRNA] (PMID 37086871)

Effects on cell and tissue processes:
- ponatinib results in decreased angiogenesis, in Embryo, Nonmammalian, Blood Vessels (PMID 35830948)
- ponatinib results in decreased angiogenesis, in Embryo, Nonmammalian, Intestines, Blood Vessels (PMID 35830948)
- ponatinib results in decreased angiogenesis, in Embryo, Nonmammalian, Retina, Blood Vessels (PMID 35830948)
- naoxintong inhibits the reaction [ponatinib results in increased apoptotic process], in Embryo, Nonmammalian, Brain (PMID 37086871)
- ponatinib results in increased apoptotic process, in Embryo, Nonmammalian, Brain (PMID 37086871)
- Qilong inhibits the reaction [ponatinib results in increased apoptotic process], in Embryo, Nonmammalian, Brain (PMID 37086871)
- naoxintong inhibits the reaction [ponatinib results in increased macrophage migration], in Embryo, Nonmammalian, Brain (PMID 37086871)
- ponatinib results in increased macrophage migration, in Embryo, Nonmammalian, Brain (PMID 37086871)
- Qilong inhibits the reaction [ponatinib results in increased macrophage migration], in Embryo, Nonmammalian, Brain (PMID 37086871)
